Organism: Homo sapiens
Source: CORUM
Purification: molecular sieving; ion exchange chromatography
Reference: PMID 12198550

Subunits (16):
- BAZ1A (bromodomain adjacent to zinc finger domain 1A): Bromodomain adjacent to zinc finger domain protein 1A
- CHD3 (chromodomain helicase DNA binding protein 3): Chromodomain-helicase-DNA-binding protein 3
- HDAC1 (histone deacetylase 1): Histone deacetylase 1
- HDAC2 (histone deacetylase 2): Histone deacetylase 2
- MBD2 (methyl-CpG binding domain protein 2): Methyl-CpG-binding domain protein 2
- MBD3 (methyl-CpG binding domain protein 3): Methyl-CpG-binding domain protein 3
- MTA1 (metastasis associated 1): Metastasis-associated protein MTA1
- MTA2 (metastasis associated 1 family member 2): Metastasis-associated protein MTA2
- RAD21 (RAD21 cohesin complex component): Double-strand-break repair protein rad21 homolog
- RBBP4 (RB binding protein 4, chromatin remodeling factor): Histone-binding protein RBBP4
- RBBP7 (RB binding protein 7, chromatin remodeling factor): Histone-binding protein RBBP7
- SMARCA5 (SNF2 related chromatin remodeling ATPase 5): SWI/SNF-related matrix-associated actin-dependent regulator of chromatin subfamily A member 5
- SMC1A (structural maintenance of chromosomes 1A): Structural maintenance of chromosomes protein 1A
- SMC3 (structural maintenance of chromosomes 3): Structural maintenance of chromosomes protein 3
- STAG1 (STAG1 cohesin complex component): Cohesin subunit SA-1
- STAG2 (STAG2 cohesin complex component): Cohesin subunit SA-2

Complex: SNF2h-cohesin-NuRD complex
The association of the complex with chromatin can be regulated by the state of DNA methylation.
Synonyms: ISWI (SNF2h)-containing chromatin remodeling complex
Functions: DNA binding; chromosome; DNA topological change; chromosome organization
